Reaction: S-Adenosyl-L-methionine + 10-Hydroxydihydrosanguinarine <-> S-Adenosyl-L-homocysteine + Dihydrochelirubine (SABIO-RK)